MSCs control the immune response through the release of anti-inflammatory agents IL-10 and TGF - B, preventing the activation and penetration of inflammatory cells
Mesenchymal stem cells and derived extracellular vesicles in major respiratory diseases: from multifaceted molecular mechanisms to clinical perspectives. Ang Li, et al. Front Cell Dev Biol. 2026 Jun 01;14(NA). PMC13265525, F1

MSCs control the immune response through the release of anti-inflammatory agents IL-10 and TGF - β, preventing the activation and penetration of inflammatory cells. This process aids in diminishing the lungs’ inflammatory reaction. It also has the capability to encourage macrophages to convert into M2, thereby reducing both local and widespread inflammation. Stanniocalcin-1 influences MSCs via the PI3K/AKT/mTOR route. Additionally, the miR-181-STAT5-SOCS1 pathway has the capability to alter immune cells and influence MSCs. Studies have demonstrated that extracellular vesicles can mitigate viral pneumonia in mouse macrophages via the NF kappaB/NLRP3 signaling route. Studies also verify that extracellular vesicles alter the cytoskeleton and mitigate endothelial barrier issues via the miR-148a-3p/ROCK1 route

Text mining of the figure suggests these Homo sapiens genes: MSC, MTOR, SOCS1, NLRP3, ROCK1
